Hippo signaling pathway in asthma
Hippo signaling pathway and respiratory diseases. Weifeng Tang, et al. Cell Death Discov. 2022;8:213. PMC9021242, F6

Exposure to air pollutants (cigarette smoke, diesel particles, etc.) and allergens (mold, pollen, animal dander, etc.) stimulates epithelial cells leading to the release of pro-inflammatory cytokines (IL-1, IL-6, TNF, etc.) and chemokines (IL-8, CCL20, etc.). Pro-inflammatory cytokines and chemokines act on congenital lymphocytes (ILC2s), neutrophils, and APC. Jag1 on APC binds to Notch receptors on T cells to activate Notch. Notch converts Treg cells into Th2 cells and Th17 cells through hippo pathway-dependent mechanisms, thus damaging the stability and function of Treg cells. Th17 cells and Th2 cells release active mediators, leading to airway smooth muscle contraction, increased viscosity secretion, and inflammatory cell infiltration, which trigger severe asthma. Meanwhile, Th2 cells produce interleukin (IL-4, etc.) to activate B cells to synthesize specific IgE, which binds to IgE receptors on mast cells and eosinophils. If the allergen re-enters the body, it can cross-link with IgE binding to the cell surface, causing the cell to synthesize and release multiple active mediators, producing clinical symptoms of asthma. Interactions of respiratory viruses (RV and RSV) with specific receptors in epithelial cells lead to the release of pro-inflammatory cytokines and chemokines and act on ILC2s and neutrophils, which promote differentiation of Treg cells into IL-13-producing Th2 cells in the absence of allergens. Notch and its downstream effector YAP were significantly increased in Treg cells of patients with severe asthma. Note: RV rotavirus, RSV respiratory syncytial virus, DEP diesel particles, CCL20 CC chemokine ligand 20, TNF tumor necrosis factor, IL interleukin, TSLP thymic stromal lymphopoietin, ILC2s group 2 innate lymphoid cells, APC antigen-presenting cell, Jag1 jagged1, S1P sphingosine-1-phosphate.

Candidate Homo sapiens genes, from OCR of the figure and alias matching: AIR, TSLP, TNF, CCL20, APC, JAG1, NOTCH4, IL25, IL33, S1PR2
